# 5-amino-1-(5-phospho-D-ribosyl)imidazole-4-carboxamide(2-)
Type: small molecule
Organism: Homo sapiens
Identifier: CHEBI:58475

Targets:
1. 5-amino-1-(5-phospho-D-ribosyl)imidazole-4-carboxamide(2-) (small molecule) up-regulates the quantity of (6S)-5,6,7,8-tetrahydrofolate(2-) (small molecule) as its precursor. PMID 33179964